Regulon: LexA regulon
Organism: Pediococcus pentosaceus ATCC 25745
Source: RegPrecise 3
Regulator type: Transcription factor
Regulation mode: repressor
Size: 8 genes in 6 operons
Method: comparative genomics reconstruction; positions are relative to the first gene's start codon
Biological process: SOS response
Effector: DNA damage
Regulator family: LexA
Regulator locus tag: PEPE_0870
Regulog: LexA - Lactobacillaceae

Regulated operons:
- uvrC. Site: TTGAACATAAGTTGGC at 16 (score 3.9). Genes: uvrC (PEPE_1135): Nuclease subunit of the excinuclease complex.
- uvrB-uvrA. Site: GCGAAAGTATGTTCGG at -127 (score 4.9). Genes: uvrB (PEPE_0448): Excinuclease ABC, subunit B; uvrA (PEPE_0449): Excinuclease ABC, subunit A.
- LJ1544. Sites: AAGAACGCATGTTCGT at -54 (score 4.7); ACAAACAAATGTTCGT at -27 (score 5.1). Genes: LJ1544 (PEPE_0824): hypothetical protein.
- lexA. Site: GCGAACATTTGTTTGA at -68 (score 5.1). Genes: lexA (PEPE_0870): SOS-response regulator and protease LexA, LexA family (EC 3.4.21.88).
- recA. Site: TCGAACTTTTGTTCGC at -84 (score 4.8). Genes: recA (PEPE_1276): DNA recombinase A.
- umuC-LVIS_2094. Site: AAGAACATATGTTCGT at -41 (score 5.2). Genes: umuC (PEPE_1243): UV-damage repair protein; LVIS_2094 (PEPE_1242): Conserved hypothetical protein.
